L-threonine degradation IV (MetaCyc pathway; reactions matched in BKMS-react)

1. L-threonine = glycine + acetaldehyde
   enzyme: phenylserine aldolase (EC 4.1.2.26); D-threonine aldolase (EC 4.1.2.42); low-specificity L-threonine aldolase (EC 4.1.2.48) [Saccharomyces cerevisiae S288C GLY1; Escherichia coli K-12 ltaE; Arabidopsis thaliana THA1, THA2]; L-threonine aldolase (EC 4.1.2.5); glycine hydroxymethyltransferase (EC 2.1.2.1) [Homo sapiens SHMT1, SHMT2; Mus musculus Shmt1, Shmt2; Saccharomyces cerevisiae S288C SHM2, SHM1; Escherichia coli K-12 glyA; Arabidopsis thaliana SHM4, SHM5, SHM6, SHM7, SHM1, SHM2, SHM3; Bacillus subtilis subsp. subtilis str. 168 glyA]
   note: natural substrates
   ids: KEGG R00751,R08195; MetaCyc 4.1.2.42-RXN,THREONINE-ALDOLASE-RXN; SABIO-RK 1110; BRENDA BR373,BR48467
2. acetaldehyde + CoA + NAD+ = acetyl-CoA + NADH + H+
   enzyme: acetaldehyde dehydrogenase (acetylating) (EC 1.2.1.10) [Escherichia coli K-12 mhpF, adhE, eutE]; hexadecanal dehydrogenase (acylating) (EC 1.2.1.42); butanal dehydrogenase (EC 1.2.1.57); propanal dehydrogenase (CoA-propanoylating) (EC 1.2.1.87)
   note: natural substrates
   ids: KEGG R00228; MetaCyc ACETALD-DEHYDROG-RXN; SABIO-RK 163; BRENDA BR36771
Gene names in square brackets are Swiss-Prot proteins with that EC number.